# Osthenol-7-O-beta-D-gentiobioside
KEGG compound C17476

Properties
- Formula: C26H34O13
- Exact mass: 554.1999
- Mol weight: 554.54

Classification
- Glycosides > O-glycosides > Coumarin glycosides

Cross-references
- PubChem: 96023824
- ChEBI: 81118
- J-GLOBAL: J1.268.347B
